Regulon: PdxR regulon
Species: Caldicellulosiruptor saccharolyticus DSM 8903
Database: RegPrecise 3
Biological process: Pyridoxine biosynthesis
Effector: Pyridoxal-5-phosphate
Regulator family: GntR/MocR
Regulator locus tag: Csac_1035
Regulog: PdxR - Thermoanaerobacterales
Regulator type: Transcription factor
Size: 3 genes in 2 operons
Method: comparative genomics reconstruction; positions are relative to the first gene's start codon

Regulated operons:
Operon pdxR
  Site: CGTATCGATATA-(71)-TGTATCGATACA at -78 (score 9.9)
  pdxR (Csac_1035): Pyridoxine biosynthesis transcriptional regulator PdxR, GntR family
Operon pdxS-pdxT
  Site: TGTATCGATACA-(71)-TATATCGATACG at -108 (score 11.2)
  pdxS (Csac_1036): Pyridoxine biosynthesis glutamine amidotransferase, synthase subunit (EC 2.4.2.-)
  pdxT (Csac_1037): Pyridoxine biosynthesis glutamine amidotransferase, glutaminase subunit (EC 2.4.2.-)
